Reactions of a pathway with the enzymes measured for them
1. Acetyl-CoA + Isoniazid <-> Coenzyme A + N-Acetylisoniazid
   arylamine N-acetyltransferase (EC 2.3.1.5): Mycobacterium smegmatis nat (O86309)
   N-hydroxyarylamine O-acetyltransferase (EC 2.3.1.118): Escherichia coli
2. Phosphate + 5-Fluorouridine <-> D-Ribose 1-phosphate + 5-FU
   uridine phosphorylase (EC 2.4.2.3): Homo sapiens UPP2 (O95045), UPP1 (Q16831); Mus musculus Upp2 (Q8CGR7)
   thymidine phosphorylase (EC 2.4.2.4): Homo sapiens TYMP (P19971); Mus musculus Tymp (Q99N42)
3. Phosphate + 5-Fluorodeoxyuridine <-> 2-Deoxy-D-ribose 1-phosphate + 5-FU
   uridine phosphorylase (EC 2.4.2.3): Homo sapiens UPP2 (O95045), UPP1 (Q16831); Mus musculus Upp2 (Q8CGR7)
   thymidine phosphorylase (EC 2.4.2.4): Homo sapiens TYMP (P19971); Mus musculus Tymp (Q99N42)
4. H2O + Irinotecan <-> SN-38 + 1,4'-Bipiperidine-1'-carboxylic acid
   carboxylesterase (EC 3.1.1.1): Homo sapiens CES2 (O00748), CES1 (P23141), CES2 (Q4G0E9), CES1A1a (Q6LAP9), CES3 (Q6UWW8); Sus scrofa Q29550

Pathway: Drug metabolism - other enzymes (SABIO-RK).
Class: Xenobiotics Biodegradation and Metabolism